Denenicokin (USAN/INN)
KEGG drug D09332

Properties
  Formula: C676H1087N205O203S8
  Exact mass: 15580.8802
  Mol weight: 15590.6357

Efficacy
  Antineoplastic, Biological response modifier

Targets
  interleukin 21 receptor

Pathways of the targets
  Cytokine-cytokine receptor interaction
  Jak-STAT signaling pathway

Comment
  recombinant human interleukin 21

Cross-references
  CAS:
  716840-32-3
  PubChem:
  » Japanese version   » Back
